Glycolysis in Escherichia coli (strain K12 / MC4100 / BW2952)

Class: Carbohydrate degradation

Sub-pathway: D-glyceraldehyde 3-phosphate and glycerone phosphate from D-glucose
Step 2 of 4: Glucose-6-phosphate isomerase, gene pgi (BWG_3681), UniProt C5A0W2, EC 5.3.1.9
  alpha-D-glucose 6-phosphate = beta-D-fructose 6-phosphate [RHEA:11816]
  Location: Cytoplasm
  Evidence for the pathway: by sequence model
Step 3 of 4: ATP-dependent 6-phosphofructokinase isozyme 1, gene pfkA (BWG_3585), UniProt C5A083, EC 2.7.1.11
  beta-D-fructose 6-phosphate + ATP = beta-D-fructose 1,6-bisphosphate + ADP + H(+) [RHEA:16109]
  Cofactors: Mg(2+)
  Regulation: Allosterically activated by ADP and other diphosphonucleosides, and allosterically inhibited by phosphoenolpyruvate.
  Location: Cytoplasm
  Evidence for the pathway: by sequence model

Sub-pathway: pyruvate from D-glyceraldehyde 3-phosphate
Step 3 of 5: 2,3-bisphosphoglycerate-dependent phosphoglycerate mutase, gene gpmA (BWG_0607), UniProt C4ZXS6, EC 5.4.2.11
  (2R)-2-phosphoglycerate = (2R)-3-phosphoglycerate [RHEA:15901]
  Function: Catalyzes the interconversion of 2-phosphoglycerate and 3-phosphoglycerate.
  Evidence for the pathway: by sequence model
Step 3 of 5: Probable phosphoglycerate mutase GpmB, gene gpmB (BWG_4087), UniProt C4ZT77, EC 5.4.2.-
  (2R)-2-phosphoglycerate = (2R)-3-phosphoglycerate [RHEA:15901]
  Evidence for the pathway: by sequence model
Step 4 of 5: Enolase, gene eno (BWG_2514), UniProt C4ZZT2, EC 4.2.1.11
  (2R)-2-phosphoglycerate = phosphoenolpyruvate + H2O [RHEA:10164]
  Cofactors: Mg(2+)
  Location: Cytoplasm. Secreted. Cell surface
  Function: Catalyzes the reversible conversion of 2-phosphoglycerate (2-PG) into phosphoenolpyruvate (PEP). It is essential for the degradation of carbohydrates via glycolysis.
  Evidence for the pathway: by sequence model
